# EHMT1
Organism: Homo sapiens

Complexes listed under this subunit:
1. EHMT1 x2 [PDB; PDB:2rfi, PDB:2igq, PDB:3b7b, PDB:5vsf, PDB:5tuz, PDB:3fpd, PDB:5vsd, PDB:6mbo]